Pathway: CMP-3-deoxy-D-manno-octulosonate biosynthesis
Organism: Brucella abortus (strain S19)

Class: Nucleotide-sugar biosynthesis

Sub-pathway: CMP-3-deoxy-D-manno-octulosonate from 3-deoxy-D-manno-octulosonate and CTP
Step 1 of 1: 3-deoxy-manno-octulosonate cytidylyltransferase, gene kdsB (BAbS19_I00340), UniProt B2S7U2, EC 2.7.7.38
  3-deoxy-alpha-D-manno-oct-2-ulosonate + CTP = CMP-3-deoxy-beta-D-manno-octulosonate + diphosphate [RHEA:23448]
  Location: Cytoplasm
  Function: Activates KDO (a required 8-carbon sugar) for incorporation into bacterial lipopolysaccharide in Gram-negative bacteria.
  Evidence for the pathway: by sequence model
